Reaction: NADP(+) + 3beta-hydroxyandrost-5-en-17-one = 17alpha-hydroxypregnenolone + NADPH
Not balanced or not checked.
Compounds:
- NADP(+) (MNXM5; chebi:58349), C21H25N7O17P3, charge -3, SMILES NC(=O)C1=CC=C[N+]([C@@H]2O[C@H](COP(=O)([O-])OP(=O)([O-])OC[C@H]3O[C@@H](N4C=NC5=C4N=CN=C5N)[C@H](OP(=O)([O-])[O-])[C@@H]3O)[C@@H](O)[C@H]2O)=C1
- 3beta-hydroxyandrost-5-en-17-one (MNXM731293; chebi:28689), C19H28O2, charge 0, SMILES C[C@]12CC[C@H](O)CC1=CC[C@@H]1[C@@H]2CC[C@]2(C)C(=O)CC[C@@H]12
- 17alpha-hydroxypregnenolone (MNXM730460; chebi:28750), C21H32O3, charge 0, SMILES CC(=O)[C@@]1(O)CC[C@H]2[C@@H]3CC=C4C[C@@H](O)CC[C@]4(C)[C@H]3CC[C@@]21C
- NADPH (MNXM738702; chebi:57783), C21H26N7O17P3, charge -4, SMILES NC(=O)C1=CN([C@@H]2O[C@H](COP(=O)([O-])OP(=O)([O-])OC[C@H]3O[C@@H](N4C=NC5=C4N=CN=C5N)[C@H](OP(=O)([O-])[O-])[C@@H]3O)[C@@H](O)[C@H]2O)C=CC1

The same reaction in each source database:
- SABIO-RK: H+ + NADPH + 17alpha-Hydroxypregnenolone = NADP+ + 3beta-Hydroxyandrost-5-en-17-one

Names: steroid 17alpha-monooxygenase
EC numbers: 1.14.14.19 (steroid 17alpha-monooxygenase)
Source identifiers: SABIO-RK 7634
MetaNetX MNXR133396
